ATRN (Homo sapiens): relations recorded in Comparative Toxicogenomics Database
This database curates links between chemicals and genes. Its gene-to-gene pairs are inferred by rule, often only because both genes are linked to the same chemical, so the cited papers may not show a direct effect.

ATRN has its state changed by AQP7 [PMID 11972053, 32406909]; AQP9 [PMID 11972053, 19341753, 32406909]; AS3MT [PMID 28537708, 32406909]; CTSL [PMID 23968587, 32406909]; GSTO1 [PMID 16930657, 32406909]; PNP [PMID 12928150, 19248796, 32406909]; SLCO1B1 [PMID 16479312, 32406909].
ATRN is affected by 2-methylcholine [PMID 21179406]; CGP 52608 [PMID 28238834]; N(alpha)-methyl-L-tryptophan [PMID 31054353]; acrylamide [PMID 32763439]; aflatoxin B1 [PMID 27153756, 30157460]; aristolochic acid A [PMID 33212167]; arsenite(3-) [PMID 32406909]; asbestos [PMID 17297452]; benzene [PMID 19162166]; bisphenol A [PMID 29275510, 32145629]; cobalt dichloride [PMID 22079246]; coumarin [PMID 35688186]; crocidolite asbestos [PMID 29523930]; cyclosporin A [PMID 27989131]; menadione [PMID 20044591]; nickel sulfate [PMID 22714537]; ozone [PMID 23033980, 35430440]; paracetamol [PMID 21420995]; sodium arsenite [PMID 22714537]; titanium dioxide [PMID 34973136]; valproic acid [PMID 25979313, 29154799].
ATRN is in a complex with G3BP1; RORA.